# Hypothermia, Accidental
Organism: Homo sapiens
Source: DisGeNet, disease

Members (12):
CHRNB2, CNR1, GCG, GNRH1, IL12A, IL12B, LHB, NOS2, SOD1, TNF, TRH, TSHB